Deprivation of L-Arginine Induces Oxidative Stress Mediated Apoptosis in Leishmania donovani Promastigotes: Contribution of the Polyamine Pathway
Deprivation of L-Arginine Induces Oxidative Stress Mediated Apoptosis in Leishmania donovani Promastigotes: Contribution of the Polyamine Pathway. Abhishek Mandal, et al. PLoS Negl Trop Dis. 2016 Jan;10(1):e0004373. PMC4726550, Fig 8

The model illustrates that the fate of Leishmania parasites depend on the availability of extracellular L-arginine. If L-arginine is available, it is taken up from the external medium by cationic L-arginine transporters (y+) and metabolized by arginase (AS) and other polyamine biosynthetic and thiol metabolic pathway enzymes such as γ-glutamylcysteine synthetase (γ-GCS), ornithine decarboxylase (ODC), spermidine synthase (SpdS), trypanothione synthetase (TryS), trypanothione reductase (TR), tryparedoxin (TXN) to produce L-ornithine (Orn), putrescine (Put), spermidine (Spd) and thiols such as trypanothione (TryP) which promotes parasite proliferation and cell growth. Whereas, if extracellular L-arginine is unavailable or deficient, cellular redox balance is altered characterized by increased NADP+/NADPH ratio, decreased antioxidant levels such as SOD activity and thiol content that led to increased ROS production. L-arginine unavailability also triggered the phenomenons like phosphatidyl serine externalization, increased lipid peroxidation and release of intracellular calcium. Calcium influx in turn causes mitochondrial membrane depolarization leading to release of cytochrome-c from mitochondrion and intracellular ROS generation that ultimately damages DNA and promotes an apoptosis-like cell death.
